Candidate Homo sapiens genes, from OCR of the figure and alias matching: MTTP, TLR4, IGF2BP3, YAP1, DCLK1, IL32, MT-CO2, E2F1, IL6, DLC1, TP53, TP73, RB1, CDKN1A, ASPM, CDKN2A, MAVS, VEGFA, HGF, ICAM1, NDUFA13

Caption: Potential HCC chemoprevention targets are extracted from the broader pathogenic involvement of HCV in the development of hepatitis, fibrosis, and cirrhosis. HCV proteins directly or indirectly promote cellular proliferation and survival, induce inflammation, metabolic pathway deregulation leading to steatosis, oxidative stress, endoplasmic reticulum (ER) stress, DNA damage and genetic instability, expansion of tumor-initiating cell (TIC)/cancer stem cell (CSC), fibrogenesis by activating hepatic stellate cells, and attenuate immune cell response leading to immune evasion. Genes/proteins and pathways for which pharmacological interventions have been clinically evaluated (not limited to liver diseases) are highlighted in bold. HCV: hepatitis C virus, HCC: hepatocellular carcinoma, ECM: extracellular matrix.
Paper: Pathogenesis and prevention of hepatitis C virus-induced hepatocellular carcinoma. Yujin Hoshida, et al. J Hepatol. ;61(1 0):S79-S90. PMC4435677, F2
Pathway figure: Pathogenesis and prevention of hepatitis C virus-induced hepatocellular carcinoma
